Reaction: sn-glycerol 3-phosphocholine (MNXM1369256) + Carboxylic acid (MNXM739620) = 3-Lysolecithin (MNXM733538) + H2O (WATER)
Not balanced or not checked.
Compounds:
- sn-glycerol 3-phosphocholine (MNXM1369256; chebi:16870), C8H20NO6P, charge 0, SMILES C[N+](C)(C)CCOP(=O)([O-])OC[C@H](O)CO
- Carboxylic acid (MNXM739620; seedM:cpd00049), CHO2*, charge 0, SMILES [*]C(=O)O[H]
- 3-Lysolecithin (MNXM733538; seedM:cpd02603), C9H19NO7P*, charge 0, SMILES [*]C(=O)O[C@H](CO)COP(=O)([O-])OCC[N+](C)(C)C
- H2O (WATER; mnx:WATER), H2O, charge 0, SMILES [H]O[H]

The same reaction in each source database:
- ModelSEED: Carboxylic acid + H+ + Glycerophosphocholine = H2O + 3-Lysolecithin

Names: R02744; lysophospholipase
EC numbers: 3.1.1.5 (lysophospholipase)
Source identifiers: ModelSEED rxn01982
MetaNetX MNXR147781
